Gpr18: innate immunity interactions
Curated in InnateDB. Organism: Mus musculus.

Gpr18 interacts with Irf8 (physical association; Gpr18 dna). chromatin immunoprecipitation array, macrophage, ascites, PMID 21731497
Stat4 interacts with Gpr18 (transcriptional regulation; Gpr18 dna). chromatin immunoprecipitation array, CD4-positive helper T cell, PMID 19710469